SynGO synapse annotation of Rps18
GO-CAM causal activity model. Organism: Mus musculus.
Rationale: The supplemental table S1 contains proteins identified in the PSD preparation (Synaptic junctional protein preparation). For proteins coming from datasets derived from PSD (detergent-resistant synaptic junctions) preparations without defined selection / enrichment of the pre- or postsynaptic compartment we cannot assign these proteins to excitatory and/or inhibitory nor to the presynapse or / and postsynapse without further information.. Experimental description: Briefly adult mouse brains (2-16 months, 20 animals, 10 g wet weight) were homogenized ... p. 915

Annotated activities:
1. activity of Rps18 [cell fractionation, mass spectrometry: PMID 16452087]
   occurs in: synapse (part of brain) [PMID 16452087]

Gene products: Rps18